Pathway figure: NEDD4 and NEDD4L: Ubiquitin Ligases Closely Related to Digestive Diseases
Paper: NEDD4 and NEDD4L: Ubiquitin Ligases Closely Related to Digestive Diseases. Jiafan Xu, et al. Biomolecules. 2024 May;14(5). PMC11117611, F4
Automatic matches of the figure's words to Homo sapiens gene names (unchecked): MYC, NEDD4, NEDD4L, YY1

Caption: NDDD4/NDDD4L signaling pathway in colorectal cancer
